Quinacrine
Rattus norvegicus, Comparative Toxicogenomics Database, MeSH D011796

Quinacrine results in decreased expression of protein:
- Cyp2e1 (PMID 18754103)

Interactions in context:
- Quinacrine binds to and results in decreased activity of CYP2E1 protein (PMID 18754103)
- Quinacrine inhibits the reaction [PRL protein results in increased activity of OTC protein] (PMID 3097147)
- Quinacrine inhibits the reaction [Tetradecanoylphorbol Acetate results in increased activity of OTC protein] (PMID 3097147)

Effects on cell and tissue processes:
- Quinacrine inhibits the reaction [PRL protein results in increased cell population proliferation], in Lymph Nodes, Cell Line, Tumor (PMID 3097147)
- Quinacrine inhibits the reaction [Tetradecanoylphorbol Acetate results in increased cell population proliferation], in Lymph Nodes, Cell Line, Tumor (PMID 3097147)
- Quinacrine inhibits the reaction [diethyl maleate results in increased membrane lipid catabolic process], in Liver, Hepatocytes (PMID 6284950)
- [Quinacrine co-treated with Potassium co-treated with Calcium Channel Blockers] inhibits the reaction [Cyclosporine results in increased vasoconstriction], in Kidney, Blood Vessels (PMID 2778718)
- Quinacrine inhibits the reaction [Cyclosporine results in increased vasoconstriction], in Kidney, Blood Vessels (PMID 2778718)
- Quinacrine inhibits the reaction [Norepinephrine results in increased vasoconstriction], in Kidney (PMID 3080585)
